Left side:
- (2E)-decenoyl-CoA [trans-dec-2-enoyl-CoA(4−)]: CHEBI:61406; formula C31H48N7O17P3S, charge -4; SMILES CCCCCCC/C=C/C(=O)SCCNC(=O)CCNC(=O)[C@H](O)C(C)(C)COP(=O)([O-])OP(=O)([O-])OC[C@H]1O[C@@H](n2cnc3c(N)ncnc32)[C@H](O)[C@@H]1OP(=O)([O-])[O-]
- H2O [water]: CHEBI:15377; formula H2O, charge 0; SMILES O
Right side:
- 3-hydroxydecanoyl-CoA [3-hydroxydecanoyl-CoA(4−)]: CHEBI:86041; formula C31H50N7O18P3S, charge -4; SMILES CCCCCCCC(O)CC(=O)SCCNC(=O)CCNC(=O)[C@H](O)C(C)(C)COP(=O)([O-])OP(=O)([O-])OC[C@H]1O[C@@H](n2cnc3c(N)ncnc32)[C@H](O)[C@@H]1OP(=O)([O-])[O-]
Reaction SMILES (left to right): CCCCCCC/C=C/C(=O)SCCNC(=O)CCNC(=O)[C@H](O)C(C)(C)COP(=O)([O-])OP(=O)([O-])OC[C@H]1O[C@@H](N2C=NC3=C(N)N=CN=C32)[C@H](O)[C@@H]1OP(=O)([O-])[O-].[H]O[H]>>CCCCCCCC(O)CC(=O)SCCNC(=O)CCNC(=O)[C@H](O)C(C)(C)COP(=O)([O-])OP(=O)([O-])OC[C@H]1O[C@@H](N2C=NC3=C2N=CN=C3N)[C@H](O)[C@@H]1OP(=O)([O-])[O-]
Status: approved, chemically balanced.

Enzymes curated in Swiss-Prot (2 proteins, 1 organisms):
- Mycobacterium tuberculosis (strain ATCC 25618 / H37Rv): chsH1, 3-oxo-4,17-pregnadiene-20-carboxyl-CoA hydratase beta subunit (I6XHI0; experimental; PMID:25203216); chsH2, 3-oxo-4,17-pregnadiene-20-carboxyl-CoA hydratase alpha subunit (I6YGF8; experimental; PMID:25203216)

Literature: PMID:25203216

These participants make up RHEA:46352: (2E)-decenoyl-CoA + H2O = 3-hydroxydecanoyl-CoA
Gene Ontology function: GO:0018812 3-hydroxyacyl-CoA dehydratase activity
Specific form of: a 3-hydroxy-fatty acyl-CoA = a (2E)-enoyl-CoA + H2O (RHEA:33767)
General form of 2 reaction(s):
- (3S)-hydroxydecanoyl-CoA = (2E)-decenoyl-CoA + H2O (RHEA:31191)
- (3R)-3-hydroxydecanoyl-CoA = (2E)-decenoyl-CoA + H2O (RHEA:45992)
